Fe(II)-hydroxyheme i = Fe(II)-heme a + H2O
Rhea reaction RHEA:63400

Participants:
- Fe(II)-hydroxyheme i [Fe(II)-hydroxyheme i(2−)]: CHEBI:147292; formula C49H56FeN4O7, charge -2; SMILES C=CC1=C(C)C2=Cc3c([C@@H](O)CC/C=C(\C)CC/C=C(\C)CCC=C(C)C)c(C)c4n3[Fe-2]35n6c(c(C)c(CCC(=O)[O-])c6=CC6=[N+]3C(=C4)C(C(O)O)=C6CCC(=O)[O-])=CC1=[N+]25
- Fe(II)-heme a [ferroheme a(2−)]: CHEBI:61715; formula C49H54FeN4O6, charge -2
- H2O [water]: CHEBI:15377; formula H2O, charge 0; SMILES O
Reaction SMILES (left to right): C=CC1=C(C)/C2=C/C3=C([C@@H](O)CC/C=C(\C)CC/C=C(\C)CCC=C(C)C)C(C)=C4/C=C5/C(C(O)O)=C(CCC(=O)[O-])C6=[N+]5[Fe-2]5(N43)N3C(=C6)C(CCC(=O)[O-])=C(C)/C3=C/C1=[N+]25>>[H]C(=O)C1=C(CCC(=O)[O-])C2=N3/C1=C\C1=C(C)C([C@@H](O)CC/C=C(\C)CC/C=C(\C)CCC=C(C)C)=C4/C=C5/C(C)=C(C=C)C6=N5[Fe]3(N14)N1C(=C2)C(CCC(=O)[O-])=C(C)/C1=C/6.[H]O[H]
Status: approved, chemically balanced.
Cross-references: MetaCyc RXN-18431
Comment: This reaction may occur spontaneously. RHEA:63400 part of RHEA:63388

Literature: PMID:16321940, PMID:30397130, PMID:12206660, PMID:15236569, PMID:11248251
